Pathway: L-valine biosynthesis
Organism: Escherichia coli (strain K12)

Class: Amino-acid biosynthesis

Sub-pathway: L-valine from pyruvate
Step 1 of 4: Acetolactate synthase isozyme 1 large subunit, gene ilvB (b3671), UniProt P08142, EC 2.2.1.6
  2 pyruvate + H(+) = (2S)-2-acetolactate + CO2 [RHEA:25249]
  Cofactors: Mg(2+), thiamine diphosphate
Step 1 of 4: Putative acetolactate synthase isozyme 2 large subunit, gene ilvG (b4488), UniProt P0DP89
  Cofactors: FAD
  Function: N-terminal pseudogene fragment of this gene. If the reading frame is restored, catalyzes the first step in the biosynthesis of branched-chain amino acids.
Step 1 of 4: Acetolactate synthase isozyme 2 large subunit, gene ilvG, UniProt P0DP90, EC 2.2.1.6
  2 pyruvate + H(+) = (2S)-2-acetolactate + CO2 [RHEA:25249] PMID:9581571
  Cofactors: FAD, Mg(2+), thiamine diphosphate
  Regulation: Inhibited by the herbicides chlorimuron ethyl, chlorsulfuron and imazapyr.
Step 1 of 4: Acetolactate synthase isozyme 3 small subunit, gene ilvH (b0078), UniProt P00894, EC 2.2.1.6
  2 pyruvate + H(+) = (2S)-2-acetolactate + CO2 [RHEA:25249]
  Regulation: Sensitive to valine inhibition.
Step 1 of 4: Acetolactate synthase isozyme 3 large subunit, gene ilvI (b0077), UniProt P00893, EC 2.2.1.6
  2 pyruvate + H(+) = (2S)-2-acetolactate + CO2 [RHEA:25249]
  Cofactors: Mg(2+), thiamine diphosphate
  Regulation: Sensitive to valine inhibition.
Step 1 of 4: Acetolactate synthase isozyme 2 small subunit, gene ilvM (b3769), UniProt P0ADG1, EC 2.2.1.6
  2 pyruvate + H(+) = (2S)-2-acetolactate + CO2 [RHEA:25249]
  Cofactors: Mg(2+), thiamine diphosphate
Step 1 of 4: Acetolactate synthase isozyme 1 small subunit, gene ilvN (b3670), UniProt P0ADF8, EC 2.2.1.6
  2 pyruvate + H(+) = (2S)-2-acetolactate + CO2 [RHEA:25249]
Step 2 of 4: Ketol-acid reductoisomerase (NADP(+)), gene ilvC (b3774), UniProt P05793, EC 1.1.1.86
  (2R)-2,3-dihydroxy-3-methylbutanoate + NADP(+) = (2S)-2-acetolactate + NADPH + H(+) [RHEA:22068] PMID:15654896, PMID:21515217, PMID:2653423, PMID:9015391
  (2R,3R)-2,3-dihydroxy-3-methylpentanoate + NADP(+) = (S)-2-ethyl-2-hydroxy-3-oxobutanoate + NADPH + H(+) [RHEA:13493]
  Cofactors: Mg(2+)
  Regulation: Inhibited by N-hydroxy-N-isopropyloxamate (IpOHA).
  Location: Cytoplasm
  Function: Involved in the biosynthesis of branched-chain amino acids (BCAA). Catalyzes an alkyl-migration followed by a ketol-acid reduction of (S)-2-acetolactate (S2AL) to yield (R)-2,3-dihydroxy-isovalerate. In the isomerase reaction, S2AL is rearranged via a Mg-dependent methyl migration to produce 3-hydroxy-3-methyl-2-ketobutyrate (HMKB). In the reductase reaction, this 2-ketoacid undergoes a metal-dependent reduction by NADPH to yield (R)-2,3-dihydroxy-isovalerate. Also able to use 2-ketopantoate, 2-ketoisovalerate, 2-ketovalerate, 2-ketobutyrate, 3-hydroxypyruvate, 3-hydroxy-2-ketobutyrate and pyruvate (PubMed:15654896).
  Evidence for the pathway: curator inference (PMID:2653423)
Step 3 of 4: Dihydroxy-acid dehydratase, gene ilvD (b3771), UniProt P05791, EC 4.2.1.9
  (2R)-2,3-dihydroxy-3-methylbutanoate => 3-methyl-2-oxobutanoate + H2O [RHEA:24809] PMID:13727223, PMID:7771772, PMID:8325851
  (2R,3R)-2,3-dihydroxy-3-methylpentanoate => (S)-3-methyl-2-oxopentanoate + H2O [RHEA:27694] PMID:13727223
  Cofactors: [2Fe-2S] cluster, Mg(2+)
  Evidence for the pathway: experimental (PMID:3550695)
Step 4 of 4: Branched-chain-amino-acid aminotransferase, gene ilvE (b3770), UniProt P0AB80, EC 2.6.1.42
  L-leucine + 2-oxoglutarate = 4-methyl-2-oxopentanoate + L-glutamate [RHEA:18321]
  L-isoleucine + 2-oxoglutarate = (S)-3-methyl-2-oxopentanoate + L-glutamate [RHEA:24801]
  L-valine + 2-oxoglutarate = 3-methyl-2-oxobutanoate + L-glutamate [RHEA:24813]
  Cofactors: pyridoxal 5'-phosphate
  Function: Acts on leucine, isoleucine and valine.
